Causal activity model. Organism: Homo sapiens.

1. cytoskeletal protein-membrane anchor activity, enabled by ANK3 [sequence similarity: GO_REF:0000024]
   input: CNGB1 [PMID 19299621]
   occurs in: photoreceptor outer segment membrane (part of retinal rod cell) [PMID 19299621]
   part of: protein localization to plasma membrane [PMID 19299621]
   directly positively regulates (+) step 2 (intracellular cyclic nucleotide activated cation channel complex intracellularly cGMP-activated cation channel activity) [mutant phenotype: PMID 19299621]
2. intracellularly cGMP-activated cation channel activity, enabled by intracellular cyclic nucleotide activated cation channel complex (made of CNGA1, CNGB1) [sequence similarity: GO_REF:0000024]
   sodium(1+) (located in extracellular region) + calcium(2+) (located in extracellular region) => sodium(1+) (located in cytoplasmic side of plasma membrane) + calcium(2+) (located in cytoplasmic side of plasma membrane)
   occurs in: photoreceptor outer segment membrane (part of retinal rod cell) [GO_REF:0000024]
   part of: visual perception [PMID 11379879, PMID 7479749]

Gene products: ANK3, CNGA1, CNGB1

Model: CNG channel transport by ankyrin-G/ANK3_Visual perception (Human)